Hexose metabolism in Shigella flexneri

Class: Carbohydrate metabolism

Member: Aldose 1-epimerase, gene galM (SF0548), UniProt P0A9C4, EC 5.1.3.3
  alpha-D-glucose = beta-D-glucose [RHEA:10264]
  Location: Cytoplasm
  Function: Mutarotase converts alpha-aldose to the beta-anomer. It is active on D-glucose, L-arabinose, D-xylose, D-galactose, maltose and lactose (By similarity).
